Organism: Escherichia fergusonii (strain ATCC 35469 / DSM 13698 / CCUG 18766 / IAM 14443 / JCM 21226 / LMG 7866 / NBRC 102419 / NCTC 12128 / CDC 0568-73)

Member: Phosphomethylpyrimidine synthase, gene thiC (EFER_3760), UniProt B7LUK8, EC 4.1.99.17
  5-amino-1-(5-phospho-beta-D-ribosyl)imidazole + S-adenosyl-L-methionine = 4-amino-2-methyl-5-(phosphooxymethyl)pyrimidine + CO + 5'-deoxyadenosine + formate + L-methionine + 3 H(+) [RHEA:24840]
  Cofactors: [4Fe-4S] cluster
  Evidence for the pathway: by sequence model
Member: Thiazole synthase, gene thiG (EFER_3764), UniProt B7LUL2, EC 2.8.1.10
  [ThiS sulfur-carrier protein]-C-terminal-Gly-aminoethanethioate + 2-iminoacetate + 1-deoxy-D-xylulose 5-phosphate = [ThiS sulfur-carrier protein]-C-terminal Gly-Gly + 2-[(2R,5Z)-2-carboxy-4-methylthiazol-5(2H)-ylidene]ethyl phosphate + 2 H2O + H(+) [RHEA:26297]
  Location: Cytoplasm
  Evidence for the pathway: by sequence model
Member: tRNA sulfurtransferase, gene thiI (EFER_2602), UniProt B7LMG4, EC 2.8.1.4
  [ThiI sulfur-carrier protein]-S-sulfanyl-L-cysteine + a uridine in tRNA + 2 reduced [2Fe-2S]-[ferredoxin] + ATP + H(+) = [ThiI sulfur-carrier protein]-L-cysteine + a 4-thiouridine in tRNA + 2 oxidized [2Fe-2S]-[ferredoxin] + AMP + diphosphate [RHEA:24176]
  [ThiS sulfur-carrier protein]-C-terminal Gly-Gly-AMP + S-sulfanyl-L-cysteinyl-[cysteine desulfurase] + AH2 = [ThiS sulfur-carrier protein]-C-terminal-Gly-aminoethanethioate + L-cysteinyl-[cysteine desulfurase] + A + AMP + 2 H(+) [RHEA:43340]
  Location: Cytoplasm
  Function: Catalyzes the ATP-dependent transfer of a sulfur to tRNA to produce 4-thiouridine in position 8 of tRNAs, which functions as a near-UV photosensor. Also catalyzes the transfer of sulfur to the sulfur carrier protein ThiS, forming ThiS-thiocarboxylate. This is a step in the synthesis of thiazole, in the thiamine biosynthesis pathway. The sulfur is donated as persulfide by IscS.
  Evidence for the pathway: by sequence model

Sub-pathway: 4-methyl-5-(2-phosphoethyl)-thiazole from 5-(2-hydroxyethyl)-4-methylthiazole
Step 1 of 1: Hydroxyethylthiazole kinase, gene thiM (EFER_2190), UniProt B7LV66, EC 2.7.1.50
  5-(2-hydroxyethyl)-4-methylthiazole + ATP = 4-methyl-5-(2-phosphooxyethyl)-thiazole + ADP + H(+) [RHEA:24212]
  Cofactors: Mg(2+)
  Function: Catalyzes the phosphorylation of the hydroxyl group of 4-methyl-5-beta-hydroxyethylthiazole (THZ).
  Evidence for the pathway: by sequence model

Pathway: thiamine diphosphate biosynthesis (cofactor biosynthesis) in Escherichia fergusonii (strain ATCC 35469 / DSM 13698 / CCUG 18766 / IAM 14443 / JCM 21226 / LMG 7866 / NBRC 102419 / NCTC 12128 / CDC 0568-73).
